Dibutyl Phthalate (part 1 of 7)
Rattus norvegicus, Comparative Toxicogenomics Database, MeSH D003993

Dibutyl Phthalate results in decreased expression of mRNA:
- 6430548M08Rikl, Aacs, Aars1, Aatf, Abcc5, Abhd14b, Abhd6, Abhd8, Aco2, Acot13, Acsbg1, Acsl4, Acss2, Actl6a, Acy1, Ada, Adcy3, Adcy6, Adcy9, Add3, Adgra1, Adi1, Adipor2, Adnp, Aebp1, Aff4, Afmid, Ago2, Agtrap, Ahcyl2, Aifm2, Ak2, Akap12, Akap5, Akap7, Akr1b1, Akr7a2, Akr7a3, Alad, Alcam, Aldh16a1, Aldh1a3, Aldh1b1, Aldh1l1, Aldh6a1, Aldh7a1, Aldoc, Alg1, Alg2, Alg8, Alkbh2, Alkbh3, Amacr, Amhr2, Amigo2, Angptl4, Ankrd10, Ankrd24, Ankrd46, Ankrd54, Ankrd6, Antkmt, Aoc3, Ap3m1, Apc2, Aph1a, Aplf, Arfgap1, Arg1, Arhgap22, Arhgef10, Arl2, Arl6ip5, Arpin, Arsb, Arx, Ass1, Atg9a, Atl3, Atoh8, Atosb, Atp1a3, Atp1b1, Atp1b3, Atp2a2, Atp2b3, Atp4b, Atp5f1a, Atp5f1c, Atp5mc1, Atp5mg, Atp5po, Atp6ap1, Atp6v0e2, Atpaf2, Atraid, Atrn, Atxn7l1, Aurkb, Avpr1a, Axin1, B2m, B3galt5, B3gnt2, B4galt1, B4gat1, Bad, Baiap2, Baz1b, Bckdhb, Bckdk, Bcl11b, Bdh1, Bex3, Birc5, Bles03, Bloc1s5, Bmyc, Bola1, Bptf, Brat1, Bsg, Bsn, Bub1b, C10h5orf15, C11h3orf70, C15h14orf93, C18h18orf32, C1h11orf24, C1h15orf40, C1qtnf2, C1qtnf5, C5h1orf216, Cabin1, Cacng3, Calm1, Calm3, Calml4, Camk2b, Capn10, Ca11, Ca12, Cat, Cav1, Cbr1, Cbx5, Cc2d2a, Ccar1, Ccdc3, Ccnd3 (PMID 21266533)
- Ccne2, Ccng1, Cd248, Cd36, Cd99l2, Cdc14a, Cdc20, Cdc42bpa, Cdc42ep2, Cdca3, Cdca7, Cdca8, Cdh2, Cdh23, Cdk1, Xtbd1, Cdkn2c, Cdkn3, Cdpf1, Celsr1, Cep15, Cep164, Cep20, Cep250, Cep78, Cetn2, Cfap410, Chchd10, Chchd5, Chd8, Cisd1, Cisd2, Cisd3, Clba1, Clcn6, Cldn11, Clec11a, Clip4, Clpx, Clybl, Cmss1, Cmtm8, Cnga1, Cnih1, Cnih2, Cnot9, Cnp, Cnst, Cntln, Coa4, Coa7, Coasy, Col22a1, Col23a1, Comtd1, Copg1, Copz1, Copz2, Coq10a, Coq6, Cpt1a, Creb1, Crebbp, Creg1, Crhr1, Crispld2, Crls1, Csnk2b, Cspg5, Ctbp1, Cttn, Cuta, Cxcl12, Cyb5a, Cyb5b, Cyb5r3, Cyc1, Cycs, Cyp11b1, Cyp27a1, Cyrib, Cyyr1, Dact1, Dbp, Dbt, Dcn, Dcps, Ddah2, Ddit4, Ddx23, Ddx54, Decr1, Dele1, Dera, Dexi, Dhcr24, Dhcr7, Dhrs3, Dhrs4, Dhrs7b, Dhtkd1, Dhx57, Dipk1b, Dixdc1, Dlg5, Dlgap5, Dmgdh, Dmrt1, Dnajb1, Dnm3, Dnmbp, Dock1, Dock10, Dolk, Dolpp1, Dpm1, Dpp3, Dpyd, Dpysl2, Drc3, Dscc1, Dtwd1, Dusp15, Dut, Dynll2, E2f8, Ebp, Ech1, Echs1, Eci2, Ecrg4, Efcab14, Efhd1, Ehd2, Eif2ak4, Eif2b4, Eif2s1, Elavl1, Elmod2, Eloc, Elovl1, Elovl6, Emc7, Emcn, Eml2, Emp2, Endog, Enkd1, Ensa, Entpd5 (PMID 21266533)
- Entrep3, Eny2, Eola1, Epb41l3, Epha3, Ephx1, Epm2aip1, Erap1, Ercc5, Ero1a, Espl1, Etfdh, Exoc2, Ext2, Ezh2, F10, Faap20, Fabp3, Fads2, Fads3, Fah, Fam149b1, Fam151b, Fam168a, Fam193b, Mims2, Fam234a, Fam53b, Fam98b, Fanca, Fance, Fasn, Fastk, Fat4, Fbxl20, Fbxl6, Fbxo21, Fbxo31, Fbxw5, Fen1, Fermt3, Fgfr1, Fgfr3, Fgfr4, Fh, Fig4, Fkbp15, Fkbp1a, Fkbp5, Fkbp9, Flvcr2, Fmo1, Folr1, Foxn3, Foxred1, Fra10ac1, Frmd8, Ftcd, Fuca1, Fxn, Fzd1, Fzd2, Fzd7, Fzr1, Gabarap, Gadd45g, Galm, Galnt2, Galt, Gamt, Gapvd1, Gas7, Gata6, Gatd3a, Gcdh, Gdap1, Gde1, Gdf1, Gemin2, Gemin7, Get1, Gfer, Gfpt1, Ggcx, Ggt7, Ghitm, Ginm1, Gins3, Gja1, Gla, Glb1, Gli1, Glmp, Glrx, Gltp, Gmppa, Gnas, Gngt2, Gnpat, Gnpda1, Gorasp1, Got2, Gpc1, Gpc4, Gpd1, Gpi, Ackr5, Gprasp1, Gpx3, Gpx4, Gramd1b, Grhpr, Grn, Grpel1, Gse1, Gsta3, Gstm2, Gstm7, Gsto1, Gstz1, Gtf2h3, Gtf2ird1, Gtpbp3, Gusb, H1f10, H2ac18, H2ac25, H2az2, Hacd2, Hacd3, Hadh, Hadha, Hao2, Haus4, Haus7, Hdac3, Hdhd3, Hecw2, Hes1, Hes6, Hexim1, Hgsnat, Hibch, Hipk2, Hirip3, Hmbs, Hmgn3, Hmmr, Hmox1, Hoxd3 (PMID 21266533)
- Hoxd9, Hp1bp3, Hpgd, Hps6, Hsd17b10, Hspa12a, Hspb6, Hspd1, Htra3, Hypk, Idh1, Ids, Ifi30, Ifi35, Ift46, Ift52, Igdcc4, Igf1, Igf2bp3, Igfbp2, Igfbp5, Igtp, Il11ra1, Hacl2, Immt, Impdh2, Inf2, Inhba, Inhbb, Irf1, Isca1, Isoc1, Isyna1, Itm2c, Jpt1, Kat6a, Kbtbd4, Kcnh1, Kcnh2, Kcnt1, Kctd3, Kdelr3, Keap1, Kgd4, Khdc4, 2510039O18Rikl, Kif18b, Kif1a, Kif20a, Kif2c, Kif3c, Kifc1, Klhdc8a, Klhl22, Kmt2a, Kmt2c, Kmt2e, Knstrn, L3hypdh, Lage3, Lama1, Lamtor2, Lamtor3, Lamtor4, Large1, Lhpp, Lhx9, Lias, Lipg, Litaf, Lmo2, Lmo3, Lpar1, Lpcat3, Lratd1, Lrp1, Lrrc4b, Lrrn3, Lrsam1, Lss, Ltbr, Ly6e, Lyplal1, Lysmd1, Mad1l1, Magee1, Maob, Map2k1, Map2k3, Map2k6, Map4, Mapk8, Mapkapk3, Marchf2, Marcksl1, Mbtps1, Mccc2, Mcee, Mcfd2, Mcm2, Mcm4, Mcm6, Mcm7, Mdc1, Mdh1, Mdh2, Me1, Med1, Med28, Meis1, Mfap2, Mfap4, Mff, Mfsd12, Mgat4b, Mgst1, Mgst2, Mgst3, Micos10, Mief2, Mif, Mif4gd, Miga2, Mipep, Mki67, Mlh1, Mlst8, Mmd2, Mmp14, Mocs2, Mogs, Morn4, Mospd3, Mov10, Mpg, Mpp2, Mpst, Mpv17l2, Mrap, Mrnip, Mrpl12, Mrpl34, Mrpl36, Mrpl37, Mrpl40, Mrpl51, Msh2, Mt3, Mtch1, Mthfd1 (PMID 21266533)
- Mvk, Mxd3, Mxi1, Mybl2, Myh4, Myh7, Myo10, Myot, Nadk, Naga, Nagk, Naglu, Nap1l1, Naprt, Nat1, Nat8f5, Ncapd2, Nckipsd, Ncor2, Ndrg2, Ndst1, Ndst2, Ndufa12, Ndufa6, Ndufb10, Ndufb2, Ndufb5, Ndufc1, Ndufs3, Ndufs6, Ndufs7, Negr1, Nek7, Nelfa, Net1, Nfatc3, Nfix, Nfkbia, Ngdn, Ngfr, Nhlrc3, Nicn1, Nipal2, Nipsnap1, Nipsnap2, Nit1, Nkain4, Nlrx1, Nme2, Nme3, Nod1, Nog, Nol4l, Nop58, Notch2, Np4, Npas2, Npc2, Npepl1, Npr2, Nprl2, Nprl3, Nptx2, Nr0b2, Nr2f2, Nrbp2, Nrm, Nrp1, Nrtn, Nsd1, Nsf, Ntf3, Ntmt1, Nudt16l1, Nudt5, Nudt7, Numa1, Nup58, Nus1, Oaf, Obsl1, Ogdh, Olfm1, Oma1, Or7d11b-ps1, Osbpl9, Osr2, Ostc, Ostf1, P2ry14, P2ry6, P3h4, Plbd2, Pa2g4, Pacsin3, Pafah1b1, Papss2, Parp16, Patz1, Pbx3, Pbxip1, Pcca, Pccb, Pced1b, Pck2, Pclaf, Pcyt2, Pdcd4, Pdcd6, Pdcd7, Pde6d, Pdgfa, Pdgfra, Pdia3, Pdia6, Pdk2, Pdxp, Pdyn, Pdzd2, Pea15, Pecam1, Pecr, Per2, Pfkm, Pfn2, Pgap2, Pgd, Pgf, Pgk1, Pgls, Pgm1, Pgp, Pgrmc2, Phkg2, Phyh, Pias3, Pigs, Pik3c2b, Pimreg, Pkp4, Pla2g4a, Pla2g5, Plaat3, Plbd1, Plch1, Pld3, Plekha3, Plekha6, Plin2, Plin3 (PMID 21266533)
- Plk1, Pln, Plod1, Plp2, Plpp3, Plpp7, Plppr4, Plxna1, Pmp22, Pmvk, Pnkd, Pnma8b, Pnp, Pnpo, Pola2, Pold1, Pole, Polr3f, Pomk, Ppa2, Ppdpf, Ppif, Ppm1b, Ppox, Ppp2r5c, Ppt2, Prdx5, Prepl, Prkab2, Prkar2b, Prkce, Prkcsh, Prkra, Prlr, Procr, Prom1, Prr36, Prrx2, Psmb3, Psmd10, Psmd11, Psme1, Psme2, Pstk, Ptbp1, Ptdss2, Ptges3, Ptgr3, Pth1r, Ptk7, Ptpre, Pttg1, Pus1, Pxmp2, Pygb, Pygo2, Qdpr, Rab10, Rab28, Rab29, Rab31, Rab33a, Rab34, Rabep2, Rabggtb, Racgap1, Rad52, Rai1, Ramp3, Ranbp9, Rap1a, Rap1gap2, Rasd1, Rasgrp3, Rasl10a, Rasl12, Rbck1, Rbm47, Rbm5, Rbpms2, Rchy1, Rcor2, Rdx, Reep6, Rell2, Renbp, Retreg2, Rev1, Rexo1, Rfc2, Rhbdd3, Rhoc, Rida, Rilpl2, Rit1, Rln1, Rmnd5b, Rnaseh2a, Rnasek, Rnasel, Rnaset2, Rnd2, Rnf34, Rnf5, Rnf8, Rnpep, Rora, Rph3al, Rpia, Rpp25, Rps11, Rreb1, Rrm2, RT1-CE5, S100b, Samd10, Sapcd1, Sarm1, Sat2, Sc5d, Scamp3, Scd, Scly, Scn4b, Scnm1, Sdf4, Sdhaf3, Sdhb, Sec23b, Selenbp1, Selenop, Sema3b, Sema4a, Sephs2, Septin9, Serpinf1, Sf3b1, Sf3b2, Sfi1, Sfrp5, Sfxn4, Sgk1, Sh2d4a, Sh3gl3, Sh3kbp1, Sh3tc2, Shisa8, Shmt1, Siae, Sirpa (PMID 21266533)
- Sirt3, Six5, Slc11a2, Slc12a7, Slc16a6, Slc1a3, Slc22a23, Slc25a1, Slc25a11, Slc25a18, Slc25a20, Slc25a30, Slc25a5, Slc26a2, Slc27a1, Slc27a3, Slc35e1, Slc36a2, Slc37a2, Slc38a10, Slc38a7, Slc39a4, Slc39a7, Slc3a2, Slc41a1, Slc41a3, Slc6a6, Slc6a9, Slc7a10, Slitrk1, Smad7, Smarcal1, Smarcd3, Smim20, Smoc1, Smpd1, Smpdl3a, Smpdl3b, Smurf2, Snap91, Sned1, Snrk, Snrpn, Snx33, Soat1, Sod1, Sod2, Sod3, Sord, Sostdc1, Spart, Spata7, Spats2l, Spsb1, Sqle, Srebf1, Srpx2, Ssna1, Sspn, Ssr2, Ssr4, St14, St8sia5, Stard4, Stat2, Stmn1, Stra6, Strada, Suclg2, Sulf2, Sult5a1, Sumo3, Susd3, Sv2b, Syngr2, Tbc1d14, Tbc1d9b, Tbcd, Tecr, Tent5a, Tep1, Tfpi, Tfrc, Tgfa, Thap3, Thbd, Thra, Timp1, Tk1, Tlcd1, Tlcd3a, Tle1, Tle2, Tm7sf2, Tm9sf1, Tma7, Tmco1, Tmed6, Tmem119, Tmem120a, Tmem14c, Tmem150c, Tmem164, Tmem176a, Tmem176b, Tmem185b, Tmem205, Tmem218, Tmem256, Tmem263, Tmem268, Tmem42, Tmem43, Tmem50b, Tmem51, Tmem86a, Tmem9, Tmem97, Tmpo, Tmx1, Tnk2, Tnnc1, Tnrc6b, Tns1, Tns3, Togaram1, Tom1, Tomm40, Top2a, Tpi1, Tpp1, Tpra1, Tpst1, Trim2, Trpc2, Tsc22d3, Tshz1, Tspan3, Tspan7, Tspan9, Tspo, Tst, Ttc7b, Ttc9, Ttll12, Ttyh2, Tubb2b, Tubgcp2, Twsg1, Txn1 (PMID 21266533)
- Txn2, Txnl1, Tysnd1, Uba2, Ube2j1, Ube4b, Ubl4a, Ubqln2, Ubr7, Uckl1, Unc119, Unc93b1, Uqcr11, Uqcrq, Usp1, Usp21, Usp9x, Vamp2, Vash2, Vcan, Vegfa, Vldlr, Vps41, Vps4a, Vsig10, Vstm4, Vwc2, Vwf, Wdr11, Wdr6, Wdr73, Wfs1, Wipf3, Wnt4, Xbp1, Xiap, Xk, Xpc, Xxylt1, Xylt2, Ydjc, Zbtb20, Zbtb7c, Zc3h14, Zc3h7b, Zc3h8, Zcchc24, Zeb2, Zfand3, Zfp157, Zfp213, Zfp318, Zfp395, Zfp414, Zfp512, Zfp61, Zfp672, Zfp691, Zfp91, Zfr2, Zftraf1, Zkscan5, Zmiz1, Zmynd11, Zmynd8, Zfp580 (PMID 21266533)
- Acly, Alas1, Aldh2, Aldoa, Anxa5, Aqp1, Arf3, Arf5, Arhgef25, Atf4, Bst2, Cd63, Cdkn1c, Cmklr1, Cnbp, Cnn3, Cox5a, Cox6a1, Cox7a2, Cpa1, Crabp2, Ctsb, Ctsd, Cyp11a1, Cyp51, Dbi, Ddc, Ddt, Eif3j, Emp3, Eno1, Fabp5, Fads1, Fat1, Fdft1, Fdps, Fdx1, Fdxr, Gapdh, Gip, Gnal, Gsta1, Gsta2, H1f0, H2az1, H3f3b, Hmgb1, Hmgcr, Hmgcs1, Hnrnpa1, Hnrnpab, Hnrnpu, Hnrnpm, Hspe1, Icmt, Idi1, Inha, Ldha, Marcks, ME, Men1, Msmo1, Myh6, Nme1, Nr5a1, P3h1, Pebp1, Penk, Pfkp, Pgam1, Pgk1, Phgdh, Por, Ppib, Ppp1cb, Prdx3, Psmc5, Rnh1, Rpl13a, Rpl39, Rpn1, Rpn2, Rps19, Rps21, Rps4x, S100a10, Scp2, Sdcbp, Serpinh1, Sigmar1, Slc12a2, Slc25a3, Slc7a8, St13, Stc2, Suclg1, Tkt, Tmed10, Tmsb10, Tmsb4x, Tpm3, Tpt1, Tsc22d1, Ubc, Vapa, Vdac1, Vim, Vkorc1, Ywhae (PMID 17379624)
- Adam33, Ahnak, Ahr, Apeg3, Apln, Basp1, C1qtnf1, Casp14, Cck, Ccnl2, Clec2l, Col12a1, Ddx17, Des, Dhrs7c, Dsp, Dusp3, Gdf10, Has2, Hhip, Htra1, Klhl24, Lims1, Ltbp2, Mfap5, Mgp, Osr1, Pcdh19, Pnisr, Prph, Ptbp2, Pum1, Sltm, Srp72, Srsf11, Tagln, Tcf25, Thbs2, Trio, Trps1, Zc3h11a, Zfp36l2 (PMID 24893172)
- Adora2a, Adra1a, Adra2b, Avpr2, Casr, Cckar, Cckbr, Cnr1, Crhr2, Dear, Drd1, F2r, F2rl1, Galr1, Galr2, Gcgr, Gper1, Gpr19, Grm1, Grm7, Lhcgr, Oprd1, Oprl1, P2ry1, Ptger1, Ptger2, Ptger4, Ptgfr, Sctr, Sstr2, Tbxa2r, Tshr (PMID 15620428)
- Bmp4, Bmp7, Fgf10, Fgf8, Fgfr2, Ptch1, Shh, Tgfb1, Tgfb3 (PMID 19464577)
- Apoe, Cyp11b2, Cyp46a1, Hsd3b3, Idi2l3, Mvd, Wnt7a (PMID 33983380)
- Cyp1a1, Nr3c1, GST, Ly6g6e, Nptx1, Rnf39, Snai1 (PMID 32028152)
- Bmp6, Hsd11b2, Igfbp7, Nr4a3, Nsdhl, Srd5a1 (PMID 19560483)
- Cebpb, Hnf1a, Insig1, Ldlr, Nr0b1, Svs5 (PMID 15728792)
- Foxd1, Gdnf, Gpx1, Gsr, Pax2, Wnt11 (PMID 28415704)
- Fsd2, Hey1, Id1, Myocd, Sox9, Tcf21 (PMID 26472102)
- Gli2, Gli3, Hoxa13, Hoxd13, Wnt5a (PMID 25213187)
- Cyp11a1, Cyp17a1, Scarb1, Star (PMID 14617579)
- HSD3B, Kit, Kitlg, Tuba1a (PMID 21745491)
- Mir30a, Mir30b, Mir30d, Mir30e (PMID 30934153)
- Acta2, Cnn1 (PMID 35926758)
- Akr1c14, Hsd17b3 (PMID 27148549)
- Avp, Oxt (PMID 33920546)
- Cldn1, Tjp1 (PMID 39461407)
- Cyp19a1, Spag4 (PMID 18923996)
- Fshr, Tgfb2 (PMID 35028925)
- Gnrhr, Lhb (PMID 28528174)
- Hsd3b2, Srd5a2 (PMID 26948521)
- Pou5f1, Spry4 (PMID 31050326)
- Ar (PMID 22027561)
- Cdh1 (PMID 30053495)
- Esr2 (PMID 24067674)
- Hsd11b1 (PMID 23314658)
- Hsd17b1 (PMID 26706031)
- Hsd3b1 (PMID 15141095)
- Insl3 (PMID 14687758)
- Kiss1r (PMID 24056307)
- Mir34a (PMID 35378083)
- Tgfb1i1 (PMID 38184977)

Dibutyl Phthalate results in increased expression of mRNA:
- Abcg1, Abhd12, Abi3, Abtb2, Acaa1a, Acaa2, Acad9, Acadl, Acadvl, Acat1, Acat2, Acd, Acot1, Acot9, Acsl4, Actb, Actg1, Actg2, Actn1, Actr2, Actr3, Acvr2a, Adam19, Adck5, Adcy4, Adgrl2, Aen, Agap3, Aig1, Ajuba, Akap13, Akip1, Akr1b7, Akr1c3, Akr1c19, Akr1c3l1, Alas1, Aldh9a1, Aldob, Alg11, Alg13, Alkbh3, Amh, Amhr2, Ammecr1l, Ankef1, Ankrd28, Anxa1, Anxa3, Anxa5, Anxa7, Anxa9, Aopep, Ap3m1, Apba2, Apod, Aqp9, Arc, Areg, Arf4, Arf6, Arg2, Arhgap18, Arhgdia, Arhgdib, Arhgef17, Arhgef4, Arid3b, Arih1, Arih2, Arl4c, Arl5a, Armc6, Armcx3, Armcx6, Arpc1b, Arpc2, Arpc5, Art4, As3mt, Ass1, Atat1, Atf3, Atf4, Atg10, Atg16l2, Atp1a1, Atp2b1, Atp5me, Atp6v0a1, Atp8b1, Aup1, Avpr1a, Axl, Csrnp1, Azin1, B2m, B3gnt7, B4galt6, Bag2, Bambi, Baz1a, Bcat1, Bcl10, Bcl2l2, Bcr, Bdkrb2, Bfar, Bhlhe40, Bid, Bin2, Bmp3, Bnip2, Bop1, Brd1, Brd7, Brsk2, Btaf1, Btg1, Btg2, Btg3, Bud31, Bzw1, C13h1orf21, C15h14orf93, C1galt1c1, C1h11orf24, C1qtnf4, C1qtnf7, C3h11orf91, C4h2orf42, C8h11orf71, Cab39, Cables1, Cadps, Calcoco1, Cap1, Cap2, Capn8, Ca11, Cars1, Cbfb, Cbln2, Ccdc112, Ccdc28b, Ccdc85b, Ccl2, Ccl20, Ccl6, Ccm2 (PMID 21266533)
- Ccn2, Ccnh, Ccnl1, Ccnyl1, Cd151, Cd244, Cd3g, Cd44, Cd47, Cd55, Cd59b, Cd63, Cd9, Cdc16, Cdc42ep2, Cdc42ep5, Cdc42se1, Cdh11, Cdh17, Cdh2, Cdk17, Cdk5rap2, Cdk7, Cdkn1a, Cdv3, Cebpd, Cela2a, Celf1, Cenatac, Cep295, Cep44, Cercam, Cerk, Cers4, Cfap77, Cfl1, Cggbp1, Ch25h, Chac1, Chchd4l1, Chic2, Chmp1b, Chn2, Chrna6, Chst2, Cinp, Cisd2, Cited1, Cited2, Clcn2, Cldnd1, Clec2d, Clic1, Clip2, Cln3, Clns1a, Cltc, Clu, Ift38, Cmas, Cmklr1, Cmtm6, Cnksr3, Cnn1, Cnn3, Cnp, Cnr1, Col27a1, Col4a1, Cops4, Coq10b, Coq8a, Coro1c, Coro6, Cox17, Cox8a, Cpa2, Cpe, Cpeb2, Cpg1, Cpsf4, Cpt1b, Cpxm1, Crct1, Creb3, Creb5, Creg1, Crem, Crim1, Crlf3, Cryab, Crym, Csf2ra, Csnk1g2, Csrnp3, Csrp1, Cst8, Ctdnep1, Ctla2a, Ctla4, Ctnna2, Ctnnal1, Ctsl, Cttn, Cx3cl1, Cxcl1, Cxcl10, Cxcl16, Cxxc5, Cycs, Cyp4f6, Cyth2, Cyth3, Daam1, Dars2, Dbt, Dcc, Dclk1, Ddit3, Ddit4l, Ddr1, Ddx19a, Ddx21, Ddx3x, Ddx5, Ddx54, Deptor, Deup1, Dgat1, Dgka, Dgkz, Dguok, Dhrs4, Dhx15, Dhx57, Dipk2a, Dmbt1, Dmp1, Dmpk, Dmrta1, Dmtf1, Dnaja1, Dnttip2, Dock8, Dok5, Dop1b, Dorip1, Dot1l, Dpep1, Dph3 (PMID 21266533)
- Dpp7, Dsc2, Dsel, Dsp, Dstn, Dtna, Dusp1, Dusp11, Dusp14, Dusp16, Dusp3, Dusp4, Dusp5, Dusp6, Dync1i1, Dyrk2, Edn1, Ednra, Egln1, Egr2, Ehbp1l1, Ehd3, Ehd4, Eif1, Eif1a, Eif2s1, Eif2s2, Eif3h, Eif4a1, Eif6, Cela3b, Elavl1, Elf1, Elk4, Eloc, Elp5, Emd, Emilin1, Enah, Eng, Enpp1, Enpp3, Epb41l2, Epha2, Erbb3, Erf, Errfi1, Esyt1, Etf1, Ets1, Etv4, Eva1a, Eva1b, Evi2a, Exoc3l4, Exoc4, Ext1, Ezh1, F11r, F2r, F3, Fam110b, Fam110c, Fam117a, Fam131b, Fam193a, Fam20c, Fam234a, Fancc, Fblim1, Fbp2, Fbxl3, Fbxo32, Fbxw2, Fcgr2a, Fchsd1, Fcna, Fermt2, Fez1, Fgf21, Fgfr1op2, Fgl2, Fhl2, Fhl3, Filip1l, Fis1, Fjx1, Fkbp1a, Fkbp5, Flna, Fos, Fosl1, Foxo4, Foxq1, Foxs1, Fra10ac1, Frmd8, Fshb, Fxyd4, Fxyd5, Fxyd6, Fzd8, Gabarapl1, Gadd45a, Gadd45b, Gal, Galnt1, Gatad1, Gatm, Gcg, Gchfr, Gclc, Myzap, Gdpd5, Gem, Gfus, Gjb2, Glipr1, Glis2, Gnai1, Gng12, Gng5, Gnl3, Gnrhr, Golph3, Gosr2, Got1, Gpnmb, Gpr150, Gpx4, Gramd2b, Grk6, Gspt2, Gss, Gtf2f1, Gtf3c1, Gtpbp4, H4c8, Hao2, Haus8, Hbp1, Hcrtr2, Hdac5, Hdac7, Heca, Hes1, Hivep1, Hivep2, Hk2, Hltf (PMID 21266533)
- Homer1, Hook3, Hpgd, Hpse, Hs3st1, Hspa9, Hspb1, Hspb7, Hspe1, Hyou1, Icam1, Ier2, Ier3, Ier5l, Ifitm1, Ifitm3, Ifngr2, Ifrd1, Ift46, Igsf1, Il11ra1, Il13ra2, Il17re, Il1r2, Il4r, Ilk, Imp4, Ing2, Inka1, Ip6k2, Irak1, Irf3, Irf6, Irf8, Isg20, Itga6, Itgb1, Itpr1, Itprid2, Ivns1abp, Jdp2, Jmjd6, Jun, Junb, Jup, Kank1, Kazn, Kbtbd4, Kcnk2, Kcnk6, Kcnmb1, Kctd14, Kif2a, Klf10, Klf3, Klf5, Klf6, Klhl38, Klhl40, Kng2, Kpna1, Kpna6, Krabd3, Krt18, Krt7, Krt8, Krtap1-5, Ky, Lama2, Lamc1, Lamtor3, Lcmt1, Lcn2, Lcp1, Ldb3, Lef1, Lepr, Leprotl1, Lhfpl2, Lipa, Llgl1, Lmna, Lmo4, Lox, Lpin3, Lrch1, Lrrc1, Lrrc20, Lrrc39, Lrrc59, Lrrc71, Lrrfip1, Lsr, Luzp1, Lysmd3, Maf, Maff, Mafk, Man2a1, Map1b, Map3k6, Mapk8ip1, Mapkapk2, Mark1, Masp2, Mbnl2, Mcam, Mcl1, Mdfic, Mdk, Mef2a, Mettl2a, Mex3b, Mfsd6, Mgat1, Mgll, Mical2, Mier3, Mindy3, Mlec, Mllt11, Mllt6, Mlx, Mmp14, Mobp, Mon1a, Mospd4, Mpped2, Mpzl1, Mrpl21, Mrpl40, Mrpl47, Mrto4, Ms4a6a, Msantd3, Msn, Mterf3, Mtf1, Mtmr14, Mtmr2, Mtus1, Mtus2, Mug1, Mvb12a, Mvp, Mxi1, Mybpc3, Mybphl, Myc, Myh10 (PMID 21266533)
- Myh11, Myh9, Myl12a, Myl6b, Myo1b, Myo1c, Myo9b, Myof, Myom2, Myoz2, N4bp2l2, Naa20, Nab1, Nab2, Nabp1, Nalcn, Nars1, Nbl1, Nckap5l, Ndel1, Nebl, Nectin2, Nes, Nexn, Nf2, Nfat5, Nfil3, Nfkb1, Nfkb2, Nfkbia, Nfkbid, Nfkbie, Nfkbiz, Nfx1, Ngf, Nherf2, Nhlrc2, Nifk, Ninj1, Nipa2, Nipsnap3a, Nlk, Nln, Nme1, Nmt1, Noct, Nop58, Nol8, Nop9, Nopchap1, Npdc1, Nppc, Nr2f6, Nr4a1, Nr4a3, Nrbp2, Nt5c3a, Nt5e, Nudt4, Nup58, Oaz2, Ocln, Odf2, Olfml2b, Opcml, Oprk1, Optn, Orai1, Orc5, Ormdl3, Osbpl8, Osbpl9, Oxct1, P2ry1, P2ry2, Pak1ip1, Pam, Pard6b, Pawr, Pcdhb6, Pcgf3, Pdcl3, Pde4b, Pde9a, Pdgfrb, Pdgfrl, Pdlim2, Pdlim7, Pdp1, Pdpn, Pdyn, Pea15, Pear1, Pelo, Pfkp, Pgm2, Phc1, Phlda3, Pi4k2b, Picalm, Pigz, Pik3ca, Pim3, Pip4k2c, Pisd, Pitpna, Pitrm1, Pja2, Pkig, Pklr, Pla1a, Plac8, Plat, Plaur, Plcb4, Plcl1, Plekha3, Plekha4, Plekha8, Plekhg2, Plekhn1, Plekho1, Plg, Plin2, Plk2, Pls3, Plvap, Pmepa1, Pmm1, Polb, Postn, Ppfibp1, Ppm1a, Ppm1b, Ppp1r12a, Ppp1r14c, Ppp1r15a, Ppp2cb, Ppt1, Prdm4, Prickle1, Prkar1b, Prkcd, Prkcq, Prkdc, Prkx, Prpsap1, Prr13, Prss23, Prss35 (PMID 21266533)
- Psen1, Psen2, Psma3, Psmc1, Psmc2, Psmd1, Psmd8, Psme4, Pten, Ptger4, Ptpn1, Ptpn12, Ptpn18, Ptpn2, Ptpn21, Ptpra, Ptprn, Purb, Pvr, Pxdc1, Pzp2, Rab20, Rab31, Rab32, Rab3gap2, Rab4b, Rad18, Rae1, Rai14, Ralb, Ralbp1, Ramp1, Rap1gap, Rapgef2, Raph1, Rasa1, Rasa3, Rasal1, Rasip1, Rasl11b, Rassf4, Rbbp6, Rbm18, Rbm8a, Rbp1, Rbp4, Rbpms, Rcan1, Rcsd1, Rem1, Rem2, Rerg, Retreg2, Rexo2, Rgcc, C9orf72, Rgs2, Rgs22, Rheb, Rhoa, Rhob, Rhoj, Ribc1, Rif1, Rin2, Riok1, Riok3, Riox1, Rmnd1, Rnd1, Rnd3, Rnf121, Rnf122, Rnf138, Rnf181, Rnf19b, Rnf217, Rnf6, Rnmt, Robo1, Rock2, Rpl14, Rpl34, Rps27, Rpsa, Rragb, Rrp8, Rt1-ec2, Rtn2, Runx1, Ryk, S100a10, S100a13, S100a6, S1pr1, S1pr2, S1pr3, Samd4a, Saraf, Sat1, Saysd1, Scg5, Schip1, Scn3b, Scrn1, Sdc4, Sec61a1, Selenom, Senp5, Septin9, Serinc3, Serp1, Serpina1, Serpine1, Serping1, Sertad1, Sestd1, Sf3b5, Sfn, Clasrp, Sft2d1, Sfxn3, Sh2b3, Sh3bgr, Sh3glb1, Shisa5, Shkbp1, Sike1, Sinhcaf, Slc13a5, Slc15a2, Slc18b1, Slc1a5, Slc25a25, Slc25a35, Slc25a4, Slc2a3, Slc30a1, Slc30a7, Slc34a1, Slc35b1, Slc41a2, Slc43a1, Slc44a1, Slc45a4, Slc66a2, Slc7a1, Slc9a1, Slco3a1, Smap2 (PMID 21266533)
- Smarca5, Smim14, Smim3, Smo, Smoc2, Smpx, Smtn, Snai1, Snx18, Socs1, Sorbs1, Sorbs2, Sorcs3, Sorl1, Sort1, Sox13, Sox4, Sp140, Spata46, Spp1, Spr, Spry1, Spry2, Spry4, Sptlc2, Srf, Srp19, Srpx2, Srxn1, Ss18, Sstr1, St3gal4, St3gal6, Stap2, Stat3, Stau1, Stc1, Stim2, Sting1, Stk24, Stk38l, Stk40, Stom, Strap, Strn3, Stx11, Stx6, Stxbp1, Styxl2, Sv2a, Syap1, Sycp3, Syde1, Synpo2, Sytl2, Szrd1, Taf1d, Taf2, Taf9, Tagln, Tagln2, Tardbp, Tars1, Tas2r107, Tax1bp3, Tbc1d1, Tbx2, Tbx5, Tcea1, Tcea3, Tcf4, Tchh, Tcta, Tec, Ten1, Tes, Tesc, Testin, Tgfb1, Tgfb1i1, Tgfb2, Tgif1, Thbd, Thbs4, Thnsl2, Thoc3, Thy1, Tifa, Timm8a1, Timp3, Tinagl1, Tiparp, Tkfc, Tlnrd1, Tmcc1, Tmeff1, Tmem100, Tmem134, Tmem150a, Tmem178a, Tmem185a, Tmem185b, Tmem208, Tmem38a, Tmem39a, Tmem9b, Tmod1, Tmtc2, Tnfaip2, Tnfaip6, Tnfrsf11b, Tnfrsf12a, Tnfrsf1a, Tnks2, Tnn, Tnni3, Tnnt2, Tnrc6a, Tomm20, Tomm70, Tor1aip2, Tp53rkb, Tpbg, Tpd52l1, Tpm1, Tpm2, Tpm3, Tpm4, Traf4, Trak1, Trib1, Trib2, Trim2, Tp53inp2, Trpc4ap, Tshr, Tsku, Tspan2, Ttc19, Ttn, Ttyh2, Tubb6, Tulp2, Twf1, Tyw3, Uap1, Ubash3b, Ube2f, Ube2z, Ubfd1 (PMID 21266533)
- Ubxn4, Ugdh, Uggt2, Ugt8, Uimc1, Ulk2, Usf1, Uso1, Usp14, Utp3, Uxs1, Vangl1, Vasn, Vasp, Vat1, Vcl, Vezf1, Vgll4, Vkorc1l1, Vmp1, Vps11, Vps37a, Wdr1, Wdr26, Wdr43, Wdr95, Wfdc1, Wnt11, Wsb2, Wwc3, Xpnpep1, Xpo5, Yae1, Yaf2, Ywhah, Zap70, Zbtb17, Zbtb20, Zc3h12a, Zcrb1, Zdhhc13, Zdhhc14, Zdhhc2, Zdhhc5, Zfand2a, Zfand3, Zfand5, Zfp219, Zfp282, ZFP354B, Zfp36, Zfp36l2, Zfp637, Zfyve27, Zfp292, Zfp652, Zpr1, Zswim4, Zswim8, Zyx (PMID 21266533)
- Acads, Atp5pb, Birc5, Ctsb, Erbb2, Fads1, Grina, Gstp1, Hes7, Hsp90aa1, Irs2, Khk, Map3k4, Notch3, Ntf3, Rpl13, Rpl18, Rpl19, Rpl21, Rpl32, Rpl36a, Rpl37, Rps13, Rps17, Rps2, Rps29, Scd, Sult2a6, Tsn, Txnl1, Uba52 (PMID 17379624)
- Aadacl2fm3, Ada, Adh6a, Adtrp, Allc, Asns, Atf5, C13h1orf53, Cat, Cldn4, Fut1, Lars1, Mgst2, Mmp11, Ndrg1, Nupr1, Orm1, Pdgfra, Psph, Rnase12, Rrad, S100a8, Scd, Sectm1b, Slc3a2, Spock1 (PMID 24893172)
- Adora1, C5ar1, Chrm3, Cmklr2, Drd2, Gabbr1, Gad1, Grm8, Htr2c, Htr4, Htr5b, Npy1r, Npy5r, Ntsr2, Ptgdr, Tacr3, Vip (PMID 15620428)
- Ar, Bmp4, Fgf10, Igf1, Igf1r, Igf2, Igfbp5, Itga5, Mgp, Mmp2, Notch2, Timp1 (PMID 15829613)
- Alas2, Bcl9l, Cd52, Cdh1, Eeig2, Hemgn (PMID 32028152)
- Cyp2b1, Cyp3a23-3a1, Cyp4a1, Sult1e1, Ugt2b1 (PMID 15901914)
- Acta2, Calm1, Fn1, Ywhab (PMID 28415704)
- Mlkl, Ripk1, Ripk3, Vim (PMID 39461407)
- Akr1b15, Cyp19a1, Hsd17b8 (PMID 19560483)
- Atg5, Becn1, Ctnnb1 (PMID 30053495)
- Cyp11a1, Cyp27a1, Hsd17b11 (PMID 26472102)
- Cyp17a1, Scarb1, Star (PMID 18923996)
- Cyp1b1, Cyp21a1, Hsd3b1 (PMID 34864161)
- Dll4, Hey1, Notch1 (PMID 29438945)
- Esr2, Gnrh1, Kiss1 (PMID 33920546)
- Jag1, Nos2, Rbpj (PMID 35378083)
- Cyp7a1, Nr1d1 (PMID 39631539)
- Egr1, Grb14 (PMID 15728792)
- Grn, Nolc1 (PMID 16493179)
- Apc (PMID 30934153)
- Bdnf (PMID 21787579)
- Cdkn1c (PMID 21745491)
- Esr1 (PMID 24067674)
- Hhip (PMID 31568847)
- Hsd17b3 (PMID 23314658)
- Pgr (PMID 23294617)
- Rock1 (PMID 32860865)
- Tnfsf11 (PMID 35605887)
- Tspo (PMID 15141095)

Dibutyl Phthalate results in increased expression of protein:
- Becn1, Cdh2, Ctnnb1, Map1lc3b, Snai1 (PMID 30053495)
- Hes1, Il1b, Jag1, Nos2, Rbpj (PMID 35378083)
- Acta2, Cdkn1a, Fn1, Tgfb1 (PMID 28415704)
- Gpam, Gpt, Ppara, Srebf1 (PMID 33508418)
- Il13, Il4, Jak1, Tslp (PMID 33254669)
- Atf6, Ddit3, Hspa5 (PMID 26804720)
- Bax, Bcl2, Tp53 (PMID 28067064)
- Clu, Kitlg, Testin (PMID 21745491)
- Cxcl1, Il6, Tnf (PMID 27511800)
- Cyp2b1, Cyp3a23-3a1, Cyp4a1 (PMID 15901914)
- Dll4, Hey1, Notch1 (PMID 29438945)
- Ar, Mmp9 (PMID 19549552)
- Casp3, Nqo1 (PMID 35690178)
- Cdh1, Itpr1 (PMID 32028152)
- Fshb, Lhb (PMID 22489061)
- Grb14, Tes (PMID 15728792)
- Hmox1, Nfe2l2 (PMID 30910607)
- Hsd11b1, Nr3c1 (PMID 19815848)
- Mki67, Pou5f1 (PMID 16916955)
- Pparg, Rxra (PMID 18923996)
- Rhoa, Rock1 (PMID 32860865)
- Ripk1, Ripk3 (PMID 39461407)
- Rock2, TGFB1B (PMID 39151608)
- Amh (PMID 17379624)
- Apc (PMID 30934153)
- Atf4 (PMID 30173778)
- Bdnf (PMID 21787579)
- Cat (PMID 25172463)
- Esr1 (PMID 24067674)
- Hhip (PMID 31568847)
- Hsd17b4 (PMID 9209713)
- Igf1r (PMID 15829613)
- Insl3 (PMID 23314658)
- Nr2f2 (PMID 22615892)
- Tnfsf11 (PMID 35605887)
- Vim (PMID 26745512)

Dibutyl Phthalate results in decreased expression of protein:
- Bcl2, Gpx1, Nr5a1, Ppargc1a, Sirt1, Sod1 (PMID 32525071)
- Crabp2, Cyp11a1, Inha, Pebp1 (PMID 17379624)
- Cyp11a1, Cyp17a1, Scarb1, Star (PMID 14617579)
- Acta2, Nos1, Nos3 (PMID 35690178)
- Ar, Esr1, Rxrg (PMID 18923996)
- Arg1, Ccl22, Tgfb1 (PMID 35378083)
- Cebpb, Ddc, Nr0b1 (PMID 15728792)
- Cnn1, Myocd, Tagln (PMID 35926758)
- Pecam1, Tgfb1i1, Vegfa (PMID 38184977)
- Cdh2, Snai1 (PMID 32028152)
- Cldn1, Tjp1 (PMID 39461407)
- Dnmt3a, Dnmt3b (PMID 26745512)
- Fgf10, Fgfr2 (PMID 26514922)
- Gli1, Ptch1 (PMID 31568847)
- Hmox1, Nqo1 (PMID 33254669)
- Hsd17b3, Lhcgr (PMID 32497820)
- Hsd3b1, Tspo (PMID 15141095)
- Tgfb2, Tgfb3 (PMID 35028925)
- Bmp4 (PMID 28341571)
- Cdh1 (PMID 30053495)
- Cox4i1 (PMID 30910607)
- Esr2 (PMID 24067674)
- Foxm1 (PMID 32810643)
- Gsr (PMID 25172463)
- Hsd17b1 (PMID 26706031)
- Insl3 (PMID 16037377)
- Kit (PMID 21745491)
- Sohlh2 (PMID 29969652)
- Sqstm1 (PMID 30173778)
- Srebf2 (PMID 21266533)
- Ugt1a9 (PMID 39631539)

Dibutyl Phthalate affects the expression of mRNA:
- Acad10, Atxn2l, C1ql2, Cacna1h, Commd10, Cttnbp2, Cxcl13, Ddit4, Dot1l, Ephb3, Espn, Galm, Hdac8, Jagn1, Kif2a, Lpin3, Ltbp4, Lyve1, Lyzl1, Map6d1, Ncoa2, Neo1, Nme6, Npepps, Nup54, P4ha3, Pabpc1, Pacs1, Parvb, Piwil1, Pkd2l1, Ppig, Ppp1r13b, Prl7d1, Prpf8, R3hdm2, Rbm25, Rnd2, Sbk1, Scaf1, Sema5a, Sf3a2, Slc36a1, Slco3a1, Sox13, Vom2r75, Wiz, Wnk1, Zdhhc19 (PMID 30934153)
- Ezr, Fads1, Gstm2, Nr0b1, Pmp22, Sgk1 (PMID 21745491)
- Acta2, Cdh1 (PMID 32860865)
- Cyp11a1 (PMID 18923996)
- Prr7 (PMID 24893172)
- Sprr1b (PMID 15458795)
- Vim (PMID 30310660)

Dibutyl Phthalate results in decreased activity of protein:
- Cyp1a1, Cyp1a2, Cyp2b1, Cyp2c11, Cyp2e1, Cyp3a62 (PMID 27432241)
- Akr1c14, Cyp11a1, Cyp17a1 (PMID 27148549)
- Sod1, Sod2 (PMID 25172463)
- Hsd11b2 (PMID 19786001)

Dibutyl Phthalate results in increased phosphorylation of protein:
- Akt1, Nos3 (PMID 38944327)
- Limk2, Ppp1r12a (PMID 39151608)
- Mapk1, Mapk3 (PMID 18923996)
- Eif2ak3 (PMID 30173778)
- Rb1 (PMID 16916955)
- Stat1 (PMID 32810643)
- Stat6 (PMID 33254669)

Dibutyl Phthalate results in increased activity of protein:
- Casp3, Casp9 (PMID 30910607)
- Nr1i2, Nr1i3 (PMID 15901914)
- Cat (PMID 39631539)
- Esr1 (PMID 19643168)
- Gpt (PMID 31979393)
- Ppara (PMID 25291543)

Dibutyl Phthalate affects the expression of protein:
- Acta2, Cdh1 (PMID 32860865)
- Grb14, Scarb1 (PMID 21745491)
- Becn1 (PMID 32622864)
- Vim (PMID 30310660)

Dibutyl Phthalate results in increased secretion of protein:
- Il1a, Tnf (PMID 34864161)
- Il1b (PMID 20655936)

Dibutyl Phthalate binds to protein:
- Ar (PMID 14565775)
- Esr2 (PMID 15458795)

Dibutyl Phthalate results in decreased methylation of promoter:
- Myc (PMID 20504828)
- Vim (PMID 26745512)

Dibutyl Phthalate results in decreased phosphorylation of protein:
- Akt1 (PMID 35690178)

Dibutyl Phthalate results in increased cleavage of protein:
- Map1lc3b (PMID 26804720)

Dibutyl Phthalate results in increased phosphorylation of mRNA:
- Mtor (PMID 31568847)

Dibutyl Phthalate affects the localization of protein:
- Nfe2l2 (PMID 33254669)

Dibutyl Phthalate affects the phosphorylation of protein:
- Rela (PMID 30310660)

Dibutyl Phthalate results in decreased expression of:
- Star (PMID 17400582)

Interactions in context:
- [diethyl phthalate co-treated with Diethylhexyl Phthalate co-treated with Dibutyl Phthalate co-treated with diisononyl phthalate co-treated with diisobutyl phthalate co-treated with butylbenzyl phthalate] results in decreased expression of A4GALT mRNA (PMID 31199487)
- [bisphenol A co-treated with Diethylhexyl Phthalate co-treated with Dibutyl Phthalate] affects the methylation of ABCC4 promoter (PMID 23359474)
- [bisphenol A co-treated with Diethylhexyl Phthalate co-treated with Dibutyl Phthalate] affects the methylation of ABCC6 promoter (PMID 23359474)
- [diethyl phthalate co-treated with Diethylhexyl Phthalate co-treated with Dibutyl Phthalate co-treated with diisononyl phthalate co-treated with diisobutyl phthalate co-treated with butylbenzyl phthalate] results in decreased expression of ABCG2 mRNA (PMID 31199487)
- [bisphenol A co-treated with Diethylhexyl Phthalate co-treated with Dibutyl Phthalate] affects the methylation of ACAP3 promoter (PMID 23359474)
